CAZyme families that share one substrate:

GH31 (EC 3.2.1.199)
GH5 (EC 3.2.1.104)
GH5 (EC 3.2.1.123)
GH5 (EC 3.2.1.45)
GH5 (EC 3.2.1.46)
GH59 (EC 3.2.1.46)
GH188 (EC 3.2.1.199)

This is CAZyme families acting on glycolipid.